Target: IL1B
Organism: Homo sapiens
Identifier: P01584
Protein name: Interleukin-1 beta

Regulation collected from pathway and interaction resources:
1. CASP1 (Caspase-1) activates (majority of sources) or inhibits IL1B [BioGRID, DIP, HINT, HPRD, HPRD-phos, InnateDB, KEGG, KEGG-MEDICUS, SPIKE, Wang; PMID 28147281, 7642516, 19439663, 8999548, 32122970, 9121587, 1919001, 7797510, 17039247]
2. IL1R1 (Interleukin-1 receptor type 1) inhibits IL1B [CellCall, Cui2007, HINT, HPMR, HPRD, InnateDB, Lit-BM-17, Macrophage, NetPath, SPIKE, Wang; PMID 22426547, 23431173, 7878046, 9062193, 8142597, 2946959, 7775431, 17145710]
3. IL1RAP (Interleukin-1 receptor accessory protein) inhibits IL1B [CellCall, HINT, HPRD, InnateDB, NetPath, Wang; PMID 16306937, 20802483, 22426547, 9820540, 7775431]
4. JUN (Transcription factor Jun) activates IL1B [HINT, KEGG, Wang; PMID 17283046, 18566416]
5. CASP1 complex activates IL1B [SIGNOR; PMID 1919001]
6. CASP5 (Caspase-5) activates IL1B [SPIKE; PMID 17039247]
7. FOXO1 (Forkhead box protein O1) acts on IL1B [SPIKE; PMID 19651810]
8. GZMA (Granzyme A) activates IL1B [SPIKE; PMID 19254476]
9. Signalling regulators without a cited paper, each inhibits IL1B: AVP, IL4, MAPK11, MAPK14, MYD88, PPARG, TGFB2 [Wang]; IL1RN [CellChatDB-cofactors, Wang]
10. Signalling regulators without a cited paper, each activates IL1B: C3, CHRFAM7A, CHRNA7, CREBBP, CSF2, ENPEP, EP300, FOS, IFNG, IL10, IL11, IL12B, IL12RB1, IL2, IL23A, IL23R, IL5, IL6, IRF5, JAK2, KIT, LIF, NOS2, PLA2G6, RELA, STAT1, STAT3, TNF, TYK2 [Wang]; CASP1+NLRP3+PYCARD, NFKB1+RELA [KEGG-MEDICUS]; CES2 [KEGG]; NFKB1 [KEGG, Wang]
11. NFKB1 complex induces transcription of IL1B [CytReg, DoRothEA-A, ExTRI, GEREDB, HTRI, NTNU.Curated, SIGNOR, TFactS, TRRUST; PMID 10080875, 10226077, 10328874, 10484338, 10791956, 10942208, 10963848, 11058167, 11114294, 11223159, 11278312, 11278855, 11385114, 11466367, 11474579, 12055073, 12126643, 12138131, 12297725, 12594282, 12603824, 12686724, 14563684, 14746807, 14960579, 15059791, 1512542, 15292915, 15297438, 15382119, 15450943, 15812237, 15972680, 16365456, 16433741, 1644898, 16569740, 16867259, 17218407, 17255956, 17311279, 17445771, 17543500, 17707233, 18042638, 18046562, 18285351, 18515365, 1905804, 19122653, 19648113, 19690169, 19841186, 19846753, 19864602, 19955102, 20336759, 20484576, 20525168, 20617571, 20617572, 20696864, 20700770, 20702408, 20865400, 20935193, 20975042, 21523770, 22388040, 23056550, 23195252, 23383347, 23667107, 24009751, 2405250, 24487386, 24908318, 25161822, 26596471, 27211851, 27338466, 27371733, 27534992, 28389361, 8021507, 8413223, 8672550, 8679226, 8830655, 8910763, 8999951, 9041934, 9058643, 9218566, 9372929, 9584155, 9754830, 9758209, 9878621, 9888295, 9916895]
12. NFKB1+NFKB2 complex induces transcription of IL1B [CytReg, DoRothEA-A, ExTRI, GEREDB, HTRI, NTNU.Curated, SIGNOR, TFactS, TRRUST; PMID 10080875, 10226077, 10328874, 10484338, 10791956, 10942208, 10963848, 11058167, 11114294, 11223159, 11278312, 11278855, 11385114, 11466367, 11474579, 12055073, 12126643, 12138131, 12297725, 12594282, 12603824, 12686724, 14563684, 14746807, 14960579, 15059791, 1512542, 15292915, 15297438, 15382119, 15450943, 15812237, 15972680, 16365456, 16433741, 1644898, 16569740, 16867259, 17218407, 17255956, 17311279, 17445771, 17543500, 17707233, 18042638, 18046562, 18285351, 18515365, 1905804, 19122653, 19648113, 19690169, 19841186, 19846753, 19864602, 19955102, 20336759, 20484576, 20525168, 20617571, 20617572, 20696864, 20700770, 20702408, 20865400, 20935193, 20975042, 21523770, 22388040, 23056550, 23195252, 23383347, 23667107, 24009751, 2405250, 24487386, 24908318, 25161822, 26596471, 27211851, 27338466, 27371733, 27534992, 28389361, 8021507, 8413223, 8672550, 8679226, 8830655, 8910763, 8999951, 9041934, 9058643, 9218566, 9372929, 9584155, 9754830, 9758209, 9878621, 9888295, 9916895]
13. NFKB1+REL complex induces transcription of IL1B [CytReg, DoRothEA-A, ExTRI, GEREDB, HTRI, NTNU.Curated, SIGNOR, TFactS, TRRUST; PMID 10080875, 10226077, 10328874, 10484338, 10791956, 10942208, 10963848, 11058167, 11114294, 11223159, 11278312, 11278855, 11385114, 11466367, 11474579, 12055073, 12126643, 12138131, 12297725, 12594282, 12603824, 12686724, 14563684, 14746807, 14960579, 15059791, 1512542, 15292915, 15297438, 15382119, 15450943, 15812237, 15972680, 16365456, 16433741, 1644898, 16569740, 16867259, 17218407, 17255956, 17311279, 17445771, 17543500, 17707233, 18042638, 18046562, 18285351, 18515365, 1905804, 19122653, 19648113, 19690169, 19841186, 19846753, 19864602, 19955102, 20336759, 20484576, 20525168, 20617571, 20617572, 20696864, 20700770, 20702408, 20865400, 20935193, 20975042, 21523770, 22388040, 23056550, 23195252, 23383347, 23667107, 24009751, 2405250, 24487386, 24908318, 25161822, 26596471, 27211851, 27338466, 27371733, 27534992, 28389361, 8021507, 8413223, 8672550, 8679226, 8830655, 8910763, 8999951, 9041934, 9058643, 9218566, 9372929, 9584155, 9754830, 9758209, 9878621, 9888295, 9916895]
14. NFKB1+RELA complex induces transcription of IL1B [CytReg, DoRothEA-A, ExTRI, GEREDB, HTRI, NTNU.Curated, SIGNOR, TFactS, TRRUST; PMID 10080875, 10226077, 10328874, 10484338, 10791956, 10942208, 10963848, 11058167, 11114294, 11223159, 11278312, 11278855, 11385114, 11466367, 11474579, 12055073, 12126643, 12138131, 12297725, 12594282, 12603824, 12686724, 14563684, 14746807, 14960579, 15059791, 1512542, 15292915, 15297438, 15382119, 15450943, 15812237, 15972680, 16365456, 16433741, 1644898, 16569740, 16867259, 17218407, 17255956, 17311279, 17445771, 17543500, 17707233, 18042638, 18046562, 18285351, 18515365, 1905804, 19122653, 19648113, 19690169, 19841186, 19846753, 19864602, 19955102, 20336759, 20484576, 20525168, 20617571, 20617572, 20696864, 20700770, 20702408, 20865400, 20935193, 20975042, 21523770, 22388040, 23056550, 23195252, 23383347, 23667107, 24009751, 2405250, 24487386, 24908318, 25161822, 26596471, 27211851, 27338466, 27371733, 27534992, 28389361, 8021507, 8413223, 8672550, 8679226, 8830655, 8910763, 8999951, 9041934, 9058643, 9218566, 9372929, 9584155, 9754830, 9758209, 9878621, 9888295, 9916895]
15. NFKB1+RELB complex induces transcription of IL1B [CytReg, DoRothEA-A, ExTRI, GEREDB, HTRI, NTNU.Curated, SIGNOR, TFactS, TRRUST; PMID 10080875, 10226077, 10328874, 10484338, 10791956, 10942208, 10963848, 11058167, 11114294, 11223159, 11278312, 11278855, 11385114, 11466367, 11474579, 12055073, 12126643, 12138131, 12297725, 12594282, 12603824, 12686724, 14563684, 14746807, 14960579, 15059791, 1512542, 15292915, 15297438, 15382119, 15450943, 15812237, 15972680, 16365456, 16433741, 1644898, 16569740, 16867259, 17218407, 17255956, 17311279, 17445771, 17543500, 17707233, 18042638, 18046562, 18285351, 18515365, 1905804, 19122653, 19648113, 19690169, 19841186, 19846753, 19864602, 19955102, 20336759, 20484576, 20525168, 20617571, 20617572, 20696864, 20700770, 20702408, 20865400, 20935193, 20975042, 21523770, 22388040, 23056550, 23195252, 23383347, 23667107, 24009751, 2405250, 24487386, 24908318, 25161822, 26596471, 27211851, 27338466, 27371733, 27534992, 28389361, 8021507, 8413223, 8672550, 8679226, 8830655, 8910763, 8999951, 9041934, 9058643, 9218566, 9372929, 9584155, 9754830, 9758209, 9878621, 9888295, 9916895]
16. NFKB2 complex induces transcription of IL1B [CytReg, DoRothEA-A, ExTRI, GEREDB, HTRI, NTNU.Curated, SIGNOR, TFactS, TRRUST; PMID 10080875, 10226077, 10328874, 10484338, 10791956, 10942208, 10963848, 11058167, 11114294, 11223159, 11278312, 11278855, 11385114, 11466367, 11474579, 12055073, 12126643, 12138131, 12297725, 12594282, 12603824, 12686724, 14563684, 14746807, 14960579, 15059791, 1512542, 15292915, 15297438, 15382119, 15450943, 15812237, 15972680, 16365456, 16433741, 1644898, 16569740, 16867259, 17218407, 17255956, 17311279, 17445771, 17543500, 17707233, 18042638, 18046562, 18285351, 18515365, 1905804, 19122653, 19648113, 19690169, 19841186, 19846753, 19864602, 19955102, 20336759, 20484576, 20525168, 20617571, 20617572, 20696864, 20700770, 20702408, 20865400, 20935193, 20975042, 21523770, 22388040, 23056550, 23195252, 23383347, 23667107, 24009751, 2405250, 24487386, 24908318, 25161822, 26596471, 27211851, 27338466, 27371733, 27534992, 28389361, 8021507, 8413223, 8672550, 8679226, 8830655, 8910763, 8999951, 9041934, 9058643, 9218566, 9372929, 9584155, 9754830, 9758209, 9878621, 9888295, 9916895]
17. NFKB2+REL complex induces transcription of IL1B [CytReg, DoRothEA-A, ExTRI, GEREDB, HTRI, NTNU.Curated, SIGNOR, TFactS, TRRUST; PMID 10080875, 10226077, 10328874, 10484338, 10791956, 10942208, 10963848, 11058167, 11114294, 11223159, 11278312, 11278855, 11385114, 11466367, 11474579, 12055073, 12126643, 12138131, 12297725, 12594282, 12603824, 12686724, 14563684, 14746807, 14960579, 15059791, 1512542, 15292915, 15297438, 15382119, 15450943, 15812237, 15972680, 16365456, 16433741, 1644898, 16569740, 16867259, 17218407, 17255956, 17311279, 17445771, 17543500, 17707233, 18042638, 18046562, 18285351, 18515365, 1905804, 19122653, 19648113, 19690169, 19841186, 19846753, 19864602, 19955102, 20336759, 20484576, 20525168, 20617571, 20617572, 20696864, 20700770, 20702408, 20865400, 20935193, 20975042, 21523770, 22388040, 23056550, 23195252, 23383347, 23667107, 24009751, 2405250, 24487386, 24908318, 25161822, 26596471, 27211851, 27338466, 27371733, 27534992, 28389361, 8021507, 8413223, 8672550, 8679226, 8830655, 8910763, 8999951, 9041934, 9058643, 9218566, 9372929, 9584155, 9754830, 9758209, 9878621, 9888295, 9916895]
18. NFKB2+RELA complex induces transcription of IL1B [CytReg, DoRothEA-A, ExTRI, GEREDB, HTRI, NTNU.Curated, SIGNOR, TFactS, TRRUST; PMID 10080875, 10226077, 10328874, 10484338, 10791956, 10942208, 10963848, 11058167, 11114294, 11223159, 11278312, 11278855, 11385114, 11466367, 11474579, 12055073, 12126643, 12138131, 12297725, 12594282, 12603824, 12686724, 14563684, 14746807, 14960579, 15059791, 1512542, 15292915, 15297438, 15382119, 15450943, 15812237, 15972680, 16365456, 16433741, 1644898, 16569740, 16867259, 17218407, 17255956, 17311279, 17445771, 17543500, 17707233, 18042638, 18046562, 18285351, 18515365, 1905804, 19122653, 19648113, 19690169, 19841186, 19846753, 19864602, 19955102, 20336759, 20484576, 20525168, 20617571, 20617572, 20696864, 20700770, 20702408, 20865400, 20935193, 20975042, 21523770, 22388040, 23056550, 23195252, 23383347, 23667107, 24009751, 2405250, 24487386, 24908318, 25161822, 26596471, 27211851, 27338466, 27371733, 27534992, 28389361, 8021507, 8413223, 8672550, 8679226, 8830655, 8910763, 8999951, 9041934, 9058643, 9218566, 9372929, 9584155, 9754830, 9758209, 9878621, 9888295, 9916895]
19. NFKB2+RELB complex induces transcription of IL1B [CytReg, DoRothEA-A, ExTRI, GEREDB, HTRI, NTNU.Curated, SIGNOR, TFactS, TRRUST; PMID 10080875, 10226077, 10328874, 10484338, 10791956, 10942208, 10963848, 11058167, 11114294, 11223159, 11278312, 11278855, 11385114, 11466367, 11474579, 12055073, 12126643, 12138131, 12297725, 12594282, 12603824, 12686724, 14563684, 14746807, 14960579, 15059791, 1512542, 15292915, 15297438, 15382119, 15450943, 15812237, 15972680, 16365456, 16433741, 1644898, 16569740, 16867259, 17218407, 17255956, 17311279, 17445771, 17543500, 17707233, 18042638, 18046562, 18285351, 18515365, 1905804, 19122653, 19648113, 19690169, 19841186, 19846753, 19864602, 19955102, 20336759, 20484576, 20525168, 20617571, 20617572, 20696864, 20700770, 20702408, 20865400, 20935193, 20975042, 21523770, 22388040, 23056550, 23195252, 23383347, 23667107, 24009751, 2405250, 24487386, 24908318, 25161822, 26596471, 27211851, 27338466, 27371733, 27534992, 28389361, 8021507, 8413223, 8672550, 8679226, 8830655, 8910763, 8999951, 9041934, 9058643, 9218566, 9372929, 9584155, 9754830, 9758209, 9878621, 9888295, 9916895]
20. REL complex induces transcription of IL1B [CytReg, DoRothEA-A, ExTRI, GEREDB, HTRI, NTNU.Curated, SIGNOR, TFactS, TRRUST; PMID 10080875, 10226077, 10328874, 10484338, 10791956, 10942208, 10963848, 11058167, 11114294, 11223159, 11278312, 11278855, 11385114, 11466367, 11474579, 12055073, 12126643, 12138131, 12297725, 12594282, 12603824, 12686724, 14563684, 14746807, 14960579, 15059791, 1512542, 15292915, 15297438, 15382119, 15450943, 15812237, 15972680, 16365456, 16433741, 1644898, 16569740, 16867259, 17218407, 17255956, 17311279, 17445771, 17543500, 17707233, 18042638, 18046562, 18285351, 18515365, 1905804, 19122653, 19648113, 19690169, 19841186, 19846753, 19864602, 19955102, 20336759, 20484576, 20525168, 20617571, 20617572, 20696864, 20700770, 20702408, 20865400, 20935193, 20975042, 21523770, 22388040, 23056550, 23195252, 23383347, 23667107, 24009751, 2405250, 24487386, 24908318, 25161822, 26596471, 27211851, 27338466, 27371733, 27534992, 28389361, 8021507, 8413223, 8672550, 8679226, 8830655, 8910763, 8999951, 9041934, 9058643, 9218566, 9372929, 9584155, 9754830, 9758209, 9878621, 9888295, 9916895]
21. RELA complex induces transcription of IL1B [CytReg, DoRothEA-A, ExTRI, GEREDB, HTRI, NTNU.Curated, SIGNOR, TFactS, TRRUST; PMID 10080875, 10226077, 10328874, 10484338, 10791956, 10942208, 10963848, 11058167, 11114294, 11223159, 11278312, 11278855, 11385114, 11466367, 11474579, 12055073, 12126643, 12138131, 12297725, 12594282, 12603824, 12686724, 14563684, 14746807, 14960579, 15059791, 1512542, 15292915, 15297438, 15382119, 15450943, 15812237, 15972680, 16365456, 16433741, 1644898, 16569740, 16867259, 17218407, 17255956, 17311279, 17445771, 17543500, 17707233, 18042638, 18046562, 18285351, 18515365, 1905804, 19122653, 19648113, 19690169, 19841186, 19846753, 19864602, 19955102, 20336759, 20484576, 20525168, 20617571, 20617572, 20696864, 20700770, 20702408, 20865400, 20935193, 20975042, 21523770, 22388040, 23056550, 23195252, 23383347, 23667107, 24009751, 2405250, 24487386, 24908318, 25161822, 26596471, 27211851, 27338466, 27371733, 27534992, 28389361, 8021507, 8413223, 8672550, 8679226, 8830655, 8910763, 8999951, 9041934, 9058643, 9218566, 9372929, 9584155, 9754830, 9758209, 9878621, 9888295, 9916895]
22. RELA+RELB complex induces transcription of IL1B [CytReg, DoRothEA-A, ExTRI, GEREDB, HTRI, NTNU.Curated, SIGNOR, TFactS, TRRUST; PMID 10080875, 10226077, 10328874, 10484338, 10791956, 10942208, 10963848, 11058167, 11114294, 11223159, 11278312, 11278855, 11385114, 11466367, 11474579, 12055073, 12126643, 12138131, 12297725, 12594282, 12603824, 12686724, 14563684, 14746807, 14960579, 15059791, 1512542, 15292915, 15297438, 15382119, 15450943, 15812237, 15972680, 16365456, 16433741, 1644898, 16569740, 16867259, 17218407, 17255956, 17311279, 17445771, 17543500, 17707233, 18042638, 18046562, 18285351, 18515365, 1905804, 19122653, 19648113, 19690169, 19841186, 19846753, 19864602, 19955102, 20336759, 20484576, 20525168, 20617571, 20617572, 20696864, 20700770, 20702408, 20865400, 20935193, 20975042, 21523770, 22388040, 23056550, 23195252, 23383347, 23667107, 24009751, 2405250, 24487386, 24908318, 25161822, 26596471, 27211851, 27338466, 27371733, 27534992, 28389361, 8021507, 8413223, 8672550, 8679226, 8830655, 8910763, 8999951, 9041934, 9058643, 9218566, 9372929, 9584155, 9754830, 9758209, 9878621, 9888295, 9916895]
23. RELB complex induces transcription of IL1B [CytReg, DoRothEA-A, ExTRI, GEREDB, HTRI, NTNU.Curated, SIGNOR, TFactS, TRRUST; PMID 10080875, 10226077, 10328874, 10484338, 10791956, 10942208, 10963848, 11058167, 11114294, 11223159, 11278312, 11278855, 11385114, 11466367, 11474579, 12055073, 12126643, 12138131, 12297725, 12594282, 12603824, 12686724, 14563684, 14746807, 14960579, 15059791, 1512542, 15292915, 15297438, 15382119, 15450943, 15812237, 15972680, 16365456, 16433741, 1644898, 16569740, 16867259, 17218407, 17255956, 17311279, 17445771, 17543500, 17707233, 18042638, 18046562, 18285351, 18515365, 1905804, 19122653, 19648113, 19690169, 19841186, 19846753, 19864602, 19955102, 20336759, 20484576, 20525168, 20617571, 20617572, 20696864, 20700770, 20702408, 20865400, 20935193, 20975042, 21523770, 22388040, 23056550, 23195252, 23383347, 23667107, 24009751, 2405250, 24487386, 24908318, 25161822, 26596471, 27211851, 27338466, 27371733, 27534992, 28389361, 8021507, 8413223, 8672550, 8679226, 8830655, 8910763, 8999951, 9041934, 9058643, 9218566, 9372929, 9584155, 9754830, 9758209, 9878621, 9888295, 9916895]
24. REL+RELA complex induces transcription of IL1B [CytReg, DoRothEA-A, ExTRI, GEREDB, HTRI, NTNU.Curated, SIGNOR, TFactS, TRRUST; PMID 10080875, 10226077, 10328874, 10484338, 10791956, 10942208, 10963848, 11058167, 11114294, 11223159, 11278312, 11278855, 11385114, 11466367, 11474579, 12055073, 12126643, 12138131, 12297725, 12594282, 12603824, 12686724, 14563684, 14746807, 14960579, 15059791, 1512542, 15292915, 15297438, 15382119, 15450943, 15812237, 15972680, 16365456, 16433741, 1644898, 16569740, 16867259, 17218407, 17255956, 17311279, 17445771, 17543500, 17707233, 18042638, 18046562, 18285351, 18515365, 1905804, 19122653, 19648113, 19690169, 19841186, 19846753, 19864602, 19955102, 20336759, 20484576, 20525168, 20617571, 20617572, 20696864, 20700770, 20702408, 20865400, 20935193, 20975042, 21523770, 22388040, 23056550, 23195252, 23383347, 23667107, 24009751, 2405250, 24487386, 24908318, 25161822, 26596471, 27211851, 27338466, 27371733, 27534992, 28389361, 8021507, 8413223, 8672550, 8679226, 8830655, 8910763, 8999951, 9041934, 9058643, 9218566, 9372929, 9584155, 9754830, 9758209, 9878621, 9888295, 9916895]
25. REL+RELB complex induces transcription of IL1B [CytReg, DoRothEA-A, ExTRI, GEREDB, HTRI, NTNU.Curated, SIGNOR, TFactS, TRRUST; PMID 10080875, 10226077, 10328874, 10484338, 10791956, 10942208, 10963848, 11058167, 11114294, 11223159, 11278312, 11278855, 11385114, 11466367, 11474579, 12055073, 12126643, 12138131, 12297725, 12594282, 12603824, 12686724, 14563684, 14746807, 14960579, 15059791, 1512542, 15292915, 15297438, 15382119, 15450943, 15812237, 15972680, 16365456, 16433741, 1644898, 16569740, 16867259, 17218407, 17255956, 17311279, 17445771, 17543500, 17707233, 18042638, 18046562, 18285351, 18515365, 1905804, 19122653, 19648113, 19690169, 19841186, 19846753, 19864602, 19955102, 20336759, 20484576, 20525168, 20617571, 20617572, 20696864, 20700770, 20702408, 20865400, 20935193, 20975042, 21523770, 22388040, 23056550, 23195252, 23383347, 23667107, 24009751, 2405250, 24487386, 24908318, 25161822, 26596471, 27211851, 27338466, 27371733, 27534992, 28389361, 8021507, 8413223, 8672550, 8679226, 8830655, 8910763, 8999951, 9041934, 9058643, 9218566, 9372929, 9584155, 9754830, 9758209, 9878621, 9888295, 9916895]
26. RELA (Transcription factor p65) activates (majority of sources) or inhibits IL1B [CytReg, DoRothEA-A, ExTRI, HTRI, HTRIdb, KEGG, RegNetwork, SIGNOR, TFactS, TRED, TRRUST, DoRothEA confidence A; PMID 10080875, 10963848, 11058167, 11114294, 11395507, 12517972, 12686724, 14960579, 15292915, 15382119, 15543947, 15812237, 15972680, 16433741, 17082635, 17707233, 18285351, 18566416, 19122653, 19843519, 19846753, 20336759, 20617571, 20696864, 20975042, 22267743, 22388040, 23056550, 23195252, 23383347, 23667107, 24009751, 24908318, 25161822, 26596471, 27211851, 27338466, 27371733, 27534992, 28389361, 8021507, 8413223, 8679226, 9058643, 9878621]
27. CEBPB (CCAAT/enhancer-binding protein beta) induces transcription of IL1B [CytReg, ExTRI, RegNetwork, TRED, TRRUST, DoRothEA confidence A; PMID 10383163, 10464291, 10801783, 10838190, 10841183, 10956548, 11035101, 11278846, 11801594, 12072435, 12355443, 12468538, 12759449, 15383601, 15812237, 16399630, 16439360, 16569740, 16867259, 17283046, 17386941, 19806478, 20702408, 2112087, 21917825, 22074460, 22260630, 9372929, 9376596]
28. FOSB+JUN complex induces transcription of IL1B [CytReg, ExTRI, NTNU.Curated, TRRUST; PMID 10226077, 11028561, 11052809, 11052811, 11306276, 11788788, 12594282, 12759449, 12794825, 14686613, 15059791, 15273721, 16365456, 16399630, 16867259, 17283046, 18292576, 18515365, 18566416, 22654757, 22685373, 23608488, 8256116, 8386622, 8943419, 8999951, 9089489, 9824485]
29. FOSB+JUNB complex induces transcription of IL1B [CytReg, ExTRI, NTNU.Curated, TRRUST; PMID 10226077, 11028561, 11052809, 11052811, 11306276, 11788788, 12594282, 12759449, 12794825, 14686613, 15059791, 15273721, 16365456, 16399630, 16867259, 17283046, 18292576, 18515365, 18566416, 22654757, 22685373, 23608488, 8256116, 8386622, 8943419, 8999951, 9089489, 9824485]
30. FOSB+JUND complex induces transcription of IL1B [CytReg, ExTRI, NTNU.Curated, TRRUST; PMID 10226077, 11028561, 11052809, 11052811, 11306276, 11788788, 12594282, 12759449, 12794825, 14686613, 15059791, 15273721, 16365456, 16399630, 16867259, 17283046, 18292576, 18515365, 18566416, 22654757, 22685373, 23608488, 8256116, 8386622, 8943419, 8999951, 9089489, 9824485]
31. FOSL1+JUN complex induces transcription of IL1B [CytReg, ExTRI, NTNU.Curated, TRRUST; PMID 10226077, 11028561, 11052809, 11052811, 11306276, 11788788, 12594282, 12759449, 12794825, 14686613, 15059791, 15273721, 16365456, 16399630, 16867259, 17283046, 18292576, 18515365, 18566416, 22654757, 22685373, 23608488, 8256116, 8386622, 8943419, 8999951, 9089489, 9824485]
32. FOSL1+JUNB complex induces transcription of IL1B [CytReg, ExTRI, NTNU.Curated, TRRUST; PMID 10226077, 11028561, 11052809, 11052811, 11306276, 11788788, 12594282, 12759449, 12794825, 14686613, 15059791, 15273721, 16365456, 16399630, 16867259, 17283046, 18292576, 18515365, 18566416, 22654757, 22685373, 23608488, 8256116, 8386622, 8943419, 8999951, 9089489, 9824485]
33. FOSL1+JUND complex induces transcription of IL1B [CytReg, ExTRI, NTNU.Curated, TRRUST; PMID 10226077, 11028561, 11052809, 11052811, 11306276, 11788788, 12594282, 12759449, 12794825, 14686613, 15059791, 15273721, 16365456, 16399630, 16867259, 17283046, 18292576, 18515365, 18566416, 22654757, 22685373, 23608488, 8256116, 8386622, 8943419, 8999951, 9089489, 9824485]
34. FOSL2+JUN complex induces transcription of IL1B [CytReg, ExTRI, NTNU.Curated, TRRUST; PMID 10226077, 11028561, 11052809, 11052811, 11306276, 11788788, 12594282, 12759449, 12794825, 14686613, 15059791, 15273721, 16365456, 16399630, 16867259, 17283046, 18292576, 18515365, 18566416, 22654757, 22685373, 23608488, 8256116, 8386622, 8943419, 8999951, 9089489, 9824485]
35. FOSL2+JUNB complex induces transcription of IL1B [CytReg, ExTRI, NTNU.Curated, TRRUST; PMID 10226077, 11028561, 11052809, 11052811, 11306276, 11788788, 12594282, 12759449, 12794825, 14686613, 15059791, 15273721, 16365456, 16399630, 16867259, 17283046, 18292576, 18515365, 18566416, 22654757, 22685373, 23608488, 8256116, 8386622, 8943419, 8999951, 9089489, 9824485]
36. FOSL2+JUND complex induces transcription of IL1B [CytReg, ExTRI, NTNU.Curated, TRRUST; PMID 10226077, 11028561, 11052809, 11052811, 11306276, 11788788, 12594282, 12759449, 12794825, 14686613, 15059791, 15273721, 16365456, 16399630, 16867259, 17283046, 18292576, 18515365, 18566416, 22654757, 22685373, 23608488, 8256116, 8386622, 8943419, 8999951, 9089489, 9824485]
37. FOS+JUN complex induces transcription of IL1B [CytReg, ExTRI, NTNU.Curated, TRRUST; PMID 10226077, 11028561, 11052809, 11052811, 11306276, 11788788, 12594282, 12759449, 12794825, 14686613, 15059791, 15273721, 16365456, 16399630, 16867259, 17283046, 18292576, 18515365, 18566416, 22654757, 22685373, 23608488, 8256116, 8386622, 8943419, 8999951, 9089489, 9824485]
38. FOS+JUNB complex induces transcription of IL1B [CytReg, ExTRI, NTNU.Curated, TRRUST; PMID 10226077, 11028561, 11052809, 11052811, 11306276, 11788788, 12594282, 12759449, 12794825, 14686613, 15059791, 15273721, 16365456, 16399630, 16867259, 17283046, 18292576, 18515365, 18566416, 22654757, 22685373, 23608488, 8256116, 8386622, 8943419, 8999951, 9089489, 9824485]
39. FOS+JUND complex induces transcription of IL1B [CytReg, ExTRI, NTNU.Curated, TRRUST; PMID 10226077, 11028561, 11052809, 11052811, 11306276, 11788788, 12594282, 12759449, 12794825, 14686613, 15059791, 15273721, 16365456, 16399630, 16867259, 17283046, 18292576, 18515365, 18566416, 22654757, 22685373, 23608488, 8256116, 8386622, 8943419, 8999951, 9089489, 9824485]
40. JUN complex induces transcription of IL1B [CytReg, ExTRI, NTNU.Curated, TRRUST; PMID 10226077, 11028561, 11052809, 11052811, 11306276, 11788788, 12594282, 12759449, 12794825, 14686613, 15059791, 15273721, 16365456, 16399630, 16867259, 17283046, 18292576, 18515365, 18566416, 22654757, 22685373, 23608488, 8256116, 8386622, 8943419, 8999951, 9089489, 9824485]
41. JUNB complex induces transcription of IL1B [CytReg, ExTRI, NTNU.Curated, TRRUST; PMID 10226077, 11028561, 11052809, 11052811, 11306276, 11788788, 12594282, 12759449, 12794825, 14686613, 15059791, 15273721, 16365456, 16399630, 16867259, 17283046, 18292576, 18515365, 18566416, 22654757, 22685373, 23608488, 8256116, 8386622, 8943419, 8999951, 9089489, 9824485]
42. JUNB+JUND complex induces transcription of IL1B [CytReg, ExTRI, NTNU.Curated, TRRUST; PMID 10226077, 11028561, 11052809, 11052811, 11306276, 11788788, 12594282, 12759449, 12794825, 14686613, 15059791, 15273721, 16365456, 16399630, 16867259, 17283046, 18292576, 18515365, 18566416, 22654757, 22685373, 23608488, 8256116, 8386622, 8943419, 8999951, 9089489, 9824485]
43. JUND complex induces transcription of IL1B [CytReg, ExTRI, NTNU.Curated, TRRUST; PMID 10226077, 11028561, 11052809, 11052811, 11306276, 11788788, 12594282, 12759449, 12794825, 14686613, 15059791, 15273721, 16365456, 16399630, 16867259, 17283046, 18292576, 18515365, 18566416, 22654757, 22685373, 23608488, 8256116, 8386622, 8943419, 8999951, 9089489, 9824485]
44. JUN+JUNB complex induces transcription of IL1B [CytReg, ExTRI, NTNU.Curated, TRRUST; PMID 10226077, 11028561, 11052809, 11052811, 11306276, 11788788, 12594282, 12759449, 12794825, 14686613, 15059791, 15273721, 16365456, 16399630, 16867259, 17283046, 18292576, 18515365, 18566416, 22654757, 22685373, 23608488, 8256116, 8386622, 8943419, 8999951, 9089489, 9824485]
45. JUN+JUND complex induces transcription of IL1B [CytReg, ExTRI, NTNU.Curated, TRRUST; PMID 10226077, 11028561, 11052809, 11052811, 11306276, 11788788, 12594282, 12759449, 12794825, 14686613, 15059791, 15273721, 16365456, 16399630, 16867259, 17283046, 18292576, 18515365, 18566416, 22654757, 22685373, 23608488, 8256116, 8386622, 8943419, 8999951, 9089489, 9824485]
46. NFKB1 (Nuclear factor NF-kappa-B p105 subunit) induces transcription of IL1B [CytReg, ExTRI, KEGG, RegNetwork, TFactS, TRED, TRRUST, DoRothEA confidence A; PMID 10080875, 10963848, 11035101, 11058167, 12686724, 14960579, 15543947, 15972680, 16433741, 17082635, 17707233, 18285351, 18772363, 20336759, 20696864, 8021507, 8413223, 8679226, 9058643, 9878621]
47. SPI1 (Transcription factor PU.1) induces transcription of IL1B [ARACNe-GTEx, CytReg, ENCODE-distal, ExTRI, JASPAR, PAZAR, RegNetwork, TFe, TRED, TRRUST, DoRothEA confidence A; PMID 10328874, 10453013, 10490619, 10801783, 11359842, 11823535, 12061786, 16439360, 17283046, 17386941, 18173740, 18566416, 19423615, 7609733, 7799967, 9360994, 9376596]
48. JUN (Transcription factor Jun) induces transcription of IL1B [CytReg, ExTRI, KEGG, NTNU.Curated, TRRUST, DoRothEA confidence A; PMID 10226077, 11145674, 11306276, 14686613, 16365456, 16729332, 17283046, 18566416, 18789903, 20463008, 23608488, 7935377, 8133045, 8798756]
49. SP1 (Transcription factor Sp1) induces transcription of IL1B [CytReg, ExTRI, RegNetwork, TRED, DoRothEA confidence D; PMID 11788788, 12637574, 12888570, 18044710, 18449948, 18772363, 22065068, 22455954, 8977297]
50. REL (Proto-oncogene c-Rel) induces transcription of IL1B [CytReg, ExTRI, RegNetwork, TRED, TRRUST, DoRothEA confidence A; PMID 14670622, 17082635, 19122653, 19690169, 20975042, 23195252, 8413223, 8910763]
51. HIF1A (Hypoxia-inducible factor 1-alpha) induces transcription of IL1B [DoRothEA-A, ExTRI, SIGNOR, TFe, DoRothEA confidence A; PMID 16504308, 17548584, 19490965, 20865400, 22964004, 24352507, 25750431]
52. IRF1 (Interferon regulatory factor 1) induces transcription of IL1B [CytReg, ExTRI; PMID 11359842, 12759449, 19843519, 19929594, 20617571, 26206900, 9754830]
53. HSF1 (Heat shock factor protein 1) activates (majority of sources) or inhibits IL1B [CytReg, ExTRI, GOA, TRRUST, DoRothEA confidence D; PMID 10328874, 11801594, 12468538, 22467534, 8926278]
54. IRF4 (Interferon regulatory factor 4) induces transcription of IL1B [CytReg, ExTRI; PMID 10453013, 11359842, 12676954, 16439360, 18566416]
55. AHR (Aryl hydrocarbon receptor) induces transcription of IL1B [CytReg, ExTRI, GEREDB, TRRUST, DoRothEA confidence D; PMID 14725856, 15019843, 23349129, 23452206]
56. FOS (Protein c-Fos) induces transcription of IL1B [ExTRI, KEGG, PAZAR, DoRothEA confidence A; PMID 14686613, 20463008, 7679081, 7935377]
57. IRF8 (Interferon regulatory factor 8) induces transcription of IL1B [CytReg, ExTRI, GEREDB, TRRUST, DoRothEA confidence D; PMID 10453013, 11359842, 17386941, 18566416]
58. RELB (Transcription factor RelB) induces transcription of IL1B [CytReg, ExTRI, GEREDB, NTNU.Curated; PMID 10523657, 19122653, 19690169, 21078560]
59. IRF5 (Interferon regulatory factor 5) induces transcription of IL1B [CytReg, KEGG, SIGNOR; PMID 21240265, 25565375, 26315890]
60. NR3C1 (Glucocorticoid receptor) represses transcription of IL1B [CytReg, ExTRI, GEREDB, NTNU.Curated; PMID 18174358, 24500711, 27371733]
61. ATF3 (Cyclic AMP-dependent transcription factor ATF-3) induces transcription of IL1B [CytReg, GEREDB; PMID 19097984, 24951825]
62. CREB1 (Cyclic AMP-responsive element-binding protein 1) induces transcription of IL1B [CytReg, RegNetwork, TRED, DoRothEA confidence D; PMID 10383163, 24038085]
63. FOXO1 (Forkhead box protein O1) induces transcription of IL1B [CytReg, ExTRI, NTNU.Curated, TFe, DoRothEA confidence A; PMID 19651810, 22240809]
64. HMGA1 (High mobility group protein HMG-I/HMG-Y) induces transcription of IL1B [ExTRI, TRRUST, DoRothEA confidence D; PMID 14630716, 15901130]
65. NFATC2 (Nuclear factor of activated T-cells, cytoplasmic 2) induces transcription of IL1B [CytReg, ExTRI; PMID 20424162, 26903200]
66. NFE2L2 (Nuclear factor erythroid 2-related factor 2) induces transcription of IL1B [CytReg, ExTRI; PMID 16339837, 27211851]
67. STAT1 (Signal transducer and activator of transcription 1-alpha/beta) induces transcription of IL1B [CytReg, ExTRI, PAZAR, TRRUST, DoRothEA confidence A; PMID 17386941, 23922745]
68. STAT3 (Signal transducer and activator of transcription 3) induces transcription of IL1B [CytReg, GOA; PMID 17386941, 31886314]
69. BCL6 (B-cell lymphoma 6 protein) induces transcription of IL1B [CytReg; PMID 21106671]
70. E2F1 (Transcription factor E2F1) induces transcription of IL1B [CytReg, PAZAR, RegNetwork, TRED, TRRUST, DoRothEA confidence A; PMID 17707233]
71. FOXP3 (Forkhead box protein P3) regulates transcription of IL1B [HTRIdb; PMID 20554955]
72. HMGB1 (High mobility group protein B1) induces transcription of IL1B [CytReg; PMID 18173740]
73. JUNB (Transcription factor JunB) induces transcription of IL1B [ARACNe-GTEx, TRRUST, DoRothEA confidence D; PMID 11306276]
74. KLF4 (Krueppel-like factor 4) inhibits (majority of sources) or activates IL1B [CytReg, ExTRI, NTNU.Curated, TRRUST, DoRothEA confidence D; PMID 22449968]
75. NFIL3 (Nuclear factor interleukin-3-regulated protein) inhibits (majority of sources) or activates IL1B [CytReg, DoRothEA-A, HTRI, HTRIdb, TRRUST, DoRothEA confidence A; PMID 8547328]
76. NFKBIA (NF-kappa-B inhibitor alpha) represses transcription of IL1B [TRRUST; PMID 15228586]
77. POU2F1 (POU domain, class 2, transcription factor 1) induces transcription of IL1B [ExTRI, NTNU.Curated; PMID 9575225]
78. RUNX3 (Runt-related transcription factor 3) induces transcription of IL1B [ExTRI, NTNU.Curated; PMID 21523770]
79. SIRT1 (NAD-dependent protein deacetylase sirtuin-1) induces transcription of IL1B [TRRUST; PMID 21245135]
80. SUGP1 (SURP and G-patch domain-containing protein 1) induces transcription of IL1B [TRRUST; PMID 9878621]
81. USF1 (Upstream stimulatory factor 1) represses transcription of IL1B [ExTRI, NTNU.Curated; PMID 12225970]
82. USF2 (Upstream stimulatory factor 2) represses transcription of IL1B [ExTRI, NTNU.Curated; PMID 12225970]
83. YY1 (Transcriptional repressor protein YY1) induces transcription of IL1B [CytReg, ExTRI, NTNU.Curated, TRRUST, DoRothEA confidence D; PMID 22467534]
84. Transcription factors without a cited paper, each regulates transcription of IL1B: TP53 [PAZAR, RegNetwork, TRED, DoRothEA confidence A]
85. hsa-miR-124-3p targets the mRNA of IL1B [miRTarBase; PMID 38146363]
86. hsa-miR-21 targets the mRNA of IL1B [miRTarBase; PMID 21131358]
87. hsa-miR-221* targets the mRNA of IL1B [miRTarBase; PMID 33201565]
88. hsa-miR-340-5p targets the mRNA of IL1B [miRTarBase; PMID 32712318]
89. hsa-miR-362-3p targets the mRNA of IL1B [miRTarBase; PMID 33459949]
90. hsa-miR-425-3p targets the mRNA of IL1B [ncRDeathDB; PMID 24571667]
91. hsa-miR-425-5p targets the mRNA of IL1B [ncRDeathDB; PMID 24571667]
92. Small molecules without a cited paper, each acts on IL1B: 6253 [CancerDrugsDB]
93. Cleavage at Asp27 by CASP1 [HPRD, SIGNOR; PMID 1919001, 7797510]
94. Cleavage at Asp116 by CASP1 [SIGNOR; PMID 1919001]
95. Binding partners, no direction known: A2M [HINT, HPRD; PMID 2466831, 9714181]; IL1B [HINT, HPRD, NetPath; PMID 23431173, 2946959, 37679328, 38728572, 7775431, 7878046]

Intercellular roles and location: extracellular, intracellular, ligand, secreted
SIGNOR pathways: IL1 Signaling ; Multiple sclerosis; SARS-CoV CYTOKINE STORM; Thyroid Hormone Metabolism; iCAF signaling in PDAC
NetPath pathways: Interleukin-1 (IL-1)
SignaLink pathways: JAK/STAT; Toll-like receptor